# 5'-Deoxyinosine
KEGG compound C21102

Properties
- Formula: C10H12N4O4
- Exact mass: 252.0859
- Mol weight: 252.23

Reactions
- 5'-Deoxyadenosine + H2O <=> 5'-Deoxyinosine + Ammonia (R11094, EC 3.5.4.41)

Cross-references
- PubChem: 312642071
